Pathway figure: When Viruses Cross Developmental Pathways
Paper: When Viruses Cross Developmental Pathways. Pankaj Trivedi, et al. Front Cell Dev Biol. 2021;9:691644. PMC8375270, F2
Text mining of the figure suggests these Homo sapiens genes: NOTCH4, NOTCH1, NOTCH3, NOTCH2

Caption: Oncogenic viruses exploit the Notch signaling pathway. Notch ligands (Delta-like or Jagged) on the signaling cell bind to Notch 1–4 receptors on the receiving cell, generating the Notch extracellular domain (NECD) and the Notch intracellular domain (NICD). Subsequently, the proteolytic cleavage of NECD by γ-secretase, generates NICD translocation into the nucleus where it binds with the transcription factors (TFs): recombining binding protein Jk (RBP–Jκ), cAMP response element-binding protein (CREB), forming an active complex that regulates the transcription of Notch target genes. On the (Left side): EBNA2, HBx and Tax proteins encoded by EBV, HBV, and HTLV, respectively, promote cell proliferation or epithelial-mesenchymal transition (EMT) through a direct interaction with the transcription complex, leading to tumorigenesis. On the (Right side): LANA protein, encoded by KSHV, prevents the activation of the transcription complex, resulting in an accumulation of NICD and increased cancer cells proliferation. EBV, Epstein Barr Virus; HBV, Hepatitis B Virus; HTLV-1, Human T Lymphocyte Virus-1; KSHV, Kaposi’s Sarcoma-associated Herpesvirus.
